GCs stimulate GSK3ß and inhibit Wnt signaling
Glucocorticoid-Induced Osteoporosis. Baruch Frenkel, et al. Adv Exp Med Biol. ;872:179-215. PMC5905346, Fig. 8.1

GCs stimulate GSK3ß and inhibit Wnt signaling. Filled (colored) shapes represent components of the canonical Wnt pathway and empty (white) shapes represent signaling molecules that intersect with the Wnt pathway. GSK3ß is positioned at an interesection between the Wnt pathway and protein tyrosine kinase signaling. Lightning bolts indicate phosphorylation. Inhibitory and stimulatory effects of GCs are depicted by red and green circled G’s, respectively. GCs inhibit growth factors (GF) and the downstream PI3K/Akt pathway. Consequently, the inhibitory phosphoryltion of GSK3ß on Ser9 (octagon) is attenuated and GSK3ß is thus activated. Outside the canonical Wnt pathway, active GSK3ß phophorylates c-Myc on Thr58, resulting in c-Myc degradation. Within the canonical Wnt pathway, GSK3ß phosphorylates ß-catenin, resulting in its degradation. This adds to increased rates of ß-catenin degradation due to stimulation of Wnt inhibitors of the SFRP and DKK families, as well as inhibition of Wnt ligands. Inactivation of the Wnt receptor complex stabilizes the ß-catenin destruction complex, where ß-catenin is phosphorylated, tagging it for degradation. Accumulation of ß-catenin is thus inhibited. Because ß-catenin is a critical co-activator for LEF/TCF transcription factors, their target genes (i.e., Wnt target genes) are suppressed. Additionally, GCs attenuate expression of some LEF/TCF transcription factors and stimulate that of HDAC proteins, which inhibit both ß-catenin and LEF/TCF. Abbreviations : APC adenomatous polyposis coli, CK -Iα casein kinase-I α, DVL disheveled, GSK glycogen synthase kinase, HDAC histone deacetylase, LRP5 low density lipoprotein-related protein 5, SFRP secreted freezled-related protein

Possible Homo sapiens genes, matched automatically to the figure's text: LRP6, LRP5, APC, GSK3B, CTNNB1, PDK1
